Curated chemical-gene interactions, Comparative Toxicogenomics Database
Organism: Mus musculus

The compound results in increased expression of mRNA:
- Map1lc3b (PMID 37939893)

The compound results in increased lipidation of protein:
- Map1lc3b (PMID 37939893)

Compound: 4-nitrochalcone (MeSH C000717552)
